NUDT2: innate immunity interactions
Curated in InnateDB. Organism: Homo sapiens.

GAPDH physically interacts with NUDT2 (physical interaction). molecular weight estimation by autoradiography, PMID 7626640
NUDT2 interacts with MCM6 (physical association). two hybrid, PMID 25416956